GGA1 (Homo sapiens): relations recorded in Comparative Toxicogenomics Database
This database curates links between chemicals and genes. Its gene-to-gene pairs are inferred by rule, often only because both genes are linked to the same chemical, so the cited papers may not show a direct effect.

GGA1 has its expression controlled by INS [PMID 28628672].
GGA1 has its state changed by ABCC1 [PMID 12018890, 23052202, 26598702]; AQP9 [PMID 15336539, 16968895, 19100828, 23563754, 25953102, 26598702]; CSF3 [PMID 22940758, 26598702]; SLC2A1 [PMID 17064664, 26598702].
GGA1 is affected by 2,2',4,4'-Tetrabromodiphenyl ether [PMID 31675489]; 2,4,6-tribromophenol [PMID 31675489]; 2,4-dibromophenyl 2,4,6-tribromophenyl ether [PMID 31675489]; 3,3',5,5'-tetrabromobisphenol A [PMID 31675489]; 3-isobutyl-1-methyl-7H-xanthine [PMID 28628672]; 4,4'-sulfonyldiphenol [PMID 28628672]; Arsenic Trioxide [PMID 26598702]; aflatoxin B1 [PMID 27153756]; aristolochic acid A [PMID 33212167]; benzene [PMID 19162166]; benzene-1,2,4-triol [PMID 17572062]; bisphenol A [PMID 31675489]; cadmium atom [PMID 35301059]; chloropicrin [PMID 26352163]; cobalt dichloride [PMID 19376846]; decabromodiphenyl ether [PMID 31675489]; dexamethasone [PMID 28628672]; doxorubicin [PMID 29803840]; fulvestrant [PMID 31601247]; gallic acid [PMID 34408198]; indometacin [PMID 28628672]; silicon dioxide [PMID 25895662, 34973136].